Nitrates (part 4 of 10)
Mus musculus, Comparative Toxicogenomics Database, MeSH D009566

- [Particulate Matter results in increased abundance of Nitrates] which results in increased expression of GIMAP9 mRNA (PMID 35964746)
- [Particulate Matter results in increased abundance of Nitrates] which results in increased expression of GINM1 mRNA (PMID 35964746)
- [Particulate Matter results in increased abundance of Nitrates] which results in increased expression of GIPC1 mRNA (PMID 35964746)
- [Particulate Matter results in increased abundance of Nitrates] which results in increased expression of GIT2 mRNA (PMID 35964746)
- [Particulate Matter results in increased abundance of Nitrates] which results in increased expression of GLRX3 mRNA (PMID 35964746)
- [Particulate Matter results in increased abundance of Nitrates] which results in increased expression of GLYR1 mRNA (PMID 35964746)
- [Particulate Matter results in increased abundance of Nitrates] which results in increased expression of GMPR mRNA (PMID 35964746)
- [Particulate Matter results in increased abundance of Nitrates] which results in increased expression of GNA12 mRNA (PMID 35964746)
- [Particulate Matter results in increased abundance of Nitrates] which results in increased expression of GNAI2 mRNA (PMID 35964746)
- [Particulate Matter results in increased abundance of Nitrates] which results in increased expression of GNAZ mRNA (PMID 35964746)
- [Particulate Matter results in increased abundance of Nitrates] which results in increased expression of GNB1 mRNA (PMID 35964746)
- [Particulate Matter results in increased abundance of Nitrates] which results in increased expression of GNB2 mRNA (PMID 35964746)
- [Particulate Matter results in increased abundance of Nitrates] which results in increased expression of GNG11 mRNA (PMID 35964746)
- [Particulate Matter results in increased abundance of Nitrates] which results in increased expression of GNL1 mRNA (PMID 35964746)
- [Particulate Matter results in increased abundance of Nitrates] which results in increased expression of GNPTG mRNA (PMID 35964746)
- [Particulate Matter results in increased abundance of Nitrates] which results in increased expression of GOLGA2 mRNA (PMID 35964746)
- [Particulate Matter results in increased abundance of Nitrates] which results in increased expression of GOLM1 mRNA (PMID 35964746)
- [Particulate Matter results in increased abundance of Nitrates] which results in increased expression of GOPC mRNA (PMID 35964746)
- [Particulate Matter results in increased abundance of Nitrates] which results in increased expression of GORASP2 mRNA (PMID 35964746)
- [Particulate Matter results in increased abundance of Nitrates] which results in increased expression of GOSR2 mRNA (PMID 35964746)
- [Particulate Matter results in increased abundance of Nitrates] which results in increased expression of GP1BA mRNA (PMID 35964746)
- [Particulate Matter results in increased abundance of Nitrates] which results in increased expression of GP1BB mRNA (PMID 35964746)
- [Particulate Matter results in increased abundance of Nitrates] which results in increased expression of GP5 mRNA (PMID 35964746)
- [Particulate Matter results in increased abundance of Nitrates] which results in increased expression of GP6 mRNA (PMID 35964746)
- [Particulate Matter results in increased abundance of Nitrates] which results in increased expression of GP9 mRNA (PMID 35964746)
- [Particulate Matter results in increased abundance of Nitrates] which results in increased expression of GPAT4 mRNA (PMID 35964746)
- [Particulate Matter results in increased abundance of Nitrates] which results in increased expression of GPATCH8 mRNA (PMID 35964746)
- [Particulate Matter results in increased abundance of Nitrates] which results in increased expression of GPD1L mRNA (PMID 35964746)
- [Particulate Matter results in increased abundance of Nitrates] which results in increased expression of GPN2 mRNA (PMID 35964746)
- [Particulate Matter results in increased abundance of Nitrates] which results in increased expression of GPR108 mRNA (PMID 35964746)
- [Particulate Matter results in increased abundance of Nitrates] which results in increased expression of GPR18 mRNA (PMID 35964746)
- [Particulate Matter results in increased abundance of Nitrates] which results in increased expression of GPS1 mRNA (PMID 35964746)
- [Particulate Matter results in increased abundance of Nitrates] which results in increased expression of GPSM3 mRNA (PMID 35964746)
- [Particulate Matter results in increased abundance of Nitrates] which results in increased expression of GRAP mRNA (PMID 35964746)
- [Particulate Matter results in increased abundance of Nitrates] which results in increased expression of GRAP2 mRNA (PMID 35964746)
- [Particulate Matter results in increased abundance of Nitrates] which results in increased expression of GRB2 mRNA (PMID 35964746)
- [Particulate Matter results in increased abundance of Nitrates] which results in increased expression of GRK5 mRNA (PMID 35964746)
- [Particulate Matter results in increased abundance of Nitrates] which results in increased expression of GRN mRNA (PMID 35964746)
- [Particulate Matter results in increased abundance of Nitrates] which results in increased expression of GRPEL1 mRNA (PMID 35964746)
- [Particulate Matter results in increased abundance of Nitrates] which results in increased expression of GRWD1 mRNA (PMID 35964746)
- [Particulate Matter results in increased abundance of Nitrates] which results in increased expression of GSN mRNA (PMID 35964746)
- [Particulate Matter results in increased abundance of Nitrates] which results in increased expression of GTF2F1 mRNA (PMID 35964746)
- [Particulate Matter results in increased abundance of Nitrates] which results in increased expression of GTF2H1 mRNA (PMID 35964746)
- [Particulate Matter results in increased abundance of Nitrates] which results in increased expression of GTF3C6 mRNA (PMID 35964746)
- [Particulate Matter results in increased abundance of Nitrates] which results in increased expression of GTPBP1 mRNA (PMID 35964746)
- [Particulate Matter results in increased abundance of Nitrates] which results in increased expression of GUCD1 mRNA (PMID 35964746)
- [Particulate Matter results in increased abundance of Nitrates] which results in increased expression of GUCY1B1 mRNA (PMID 35964746)
- [Particulate Matter results in increased abundance of Nitrates] which results in increased expression of GUK1 mRNA (PMID 35964746)
- [Particulate Matter results in increased abundance of Nitrates] which results in increased expression of H2-AA mRNA (PMID 35964746)
- [Particulate Matter results in increased abundance of Nitrates] which results in increased expression of H2-AB1 mRNA (PMID 35964746)
- [Particulate Matter results in increased abundance of Nitrates] which results in increased expression of H2AX mRNA (PMID 35964746)
- [Particulate Matter results in increased abundance of Nitrates] which results in increased expression of H2AZ2 mRNA (PMID 35964746)
- [Particulate Matter results in increased abundance of Nitrates] which results in increased expression of H2BC15 mRNA (PMID 35964746)
- [Particulate Matter results in increased abundance of Nitrates] which results in decreased expression of H2BC22 mRNA (PMID 35964746)
- [Particulate Matter results in increased abundance of Nitrates] which results in increased expression of H2-D1 mRNA (PMID 35964746)
- [Particulate Matter results in increased abundance of Nitrates] which results in increased expression of H2-DMA mRNA (PMID 35964746)
- [Particulate Matter results in increased abundance of Nitrates] which results in increased expression of H2-DMB1 mRNA (PMID 35964746)
- [Particulate Matter results in increased abundance of Nitrates] which results in increased expression of H2-DMB2 mRNA (PMID 35964746)
- [Particulate Matter results in increased abundance of Nitrates] which results in increased expression of H2-EB1 mRNA (PMID 35964746)
- [Particulate Matter results in increased abundance of Nitrates] which results in increased expression of H2-EB2 mRNA (PMID 35964746)
- [Particulate Matter results in increased abundance of Nitrates] which results in increased expression of H2-K1 mRNA (PMID 35964746)
- [Particulate Matter results in increased abundance of Nitrates] which results in increased expression of H2-M3 mRNA (PMID 35964746)
- [Particulate Matter results in increased abundance of Nitrates] which results in increased expression of H2-OA mRNA (PMID 35964746)
- [Particulate Matter results in increased abundance of Nitrates] which results in increased expression of H2-OB mRNA (PMID 35964746)
- [Particulate Matter results in increased abundance of Nitrates] which results in increased expression of H2-Q4 mRNA (PMID 35964746)
- [Particulate Matter results in increased abundance of Nitrates] which results in increased expression of H2-T23 mRNA (PMID 35964746)
- [Particulate Matter results in increased abundance of Nitrates] which results in increased expression of H2-T24 mRNA (PMID 35964746)
- [Particulate Matter results in increased abundance of Nitrates] which results in increased expression of HAAO mRNA (PMID 35964746)
- [Particulate Matter results in increased abundance of Nitrates] which results in increased expression of HACD3 mRNA (PMID 35964746)
- [Particulate Matter results in increased abundance of Nitrates] which results in increased expression of HACD4 mRNA (PMID 35964746)
- [Particulate Matter results in increased abundance of Nitrates] which results in increased expression of HAX1 mRNA (PMID 35964746)
- [Particulate Matter results in increased abundance of Nitrates] which results in increased expression of HBA-A2 mRNA (PMID 35964746)
- [Particulate Matter results in increased abundance of Nitrates] which results in increased expression of HBB-BT mRNA (PMID 35964746)
- [Particulate Matter results in increased abundance of Nitrates] which results in decreased expression of HBB-Y mRNA (PMID 35964746)
- [Particulate Matter results in increased abundance of Nitrates] which results in increased expression of HCFC1 mRNA (PMID 35964746)
- [Particulate Matter results in increased abundance of Nitrates] which results in increased expression of HCLS1 mRNA (PMID 35964746)
- [Particulate Matter results in increased abundance of Nitrates] which results in increased expression of HDAC1 mRNA (PMID 35964746)
- [Particulate Matter results in increased abundance of Nitrates] which results in increased expression of HDAC10 mRNA (PMID 35964746)
- [Particulate Matter results in increased abundance of Nitrates] which results in increased expression of HDAC5 mRNA (PMID 35964746)
- [Particulate Matter results in increased abundance of Nitrates] which results in increased expression of HEATR1 mRNA (PMID 35964746)
- [Particulate Matter results in increased abundance of Nitrates] which results in increased expression of HELZ2 mRNA (PMID 35964746)
- [Particulate Matter results in increased abundance of Nitrates] which results in increased expression of HERPUD2 mRNA (PMID 35964746)
- [Particulate Matter results in increased abundance of Nitrates] which results in increased expression of HES6 mRNA (PMID 35964746)
- [Particulate Matter results in increased abundance of Nitrates] which results in increased expression of HEXA mRNA (PMID 35964746)
- [Particulate Matter results in increased abundance of Nitrates] which results in increased expression of HEXIM1 mRNA (PMID 35964746)
- [Particulate Matter results in increased abundance of Nitrates] which results in increased expression of HGH1 mRNA (PMID 35964746)
- [Particulate Matter results in increased abundance of Nitrates] which results in increased expression of HHEX mRNA (PMID 35964746)
- [Particulate Matter results in increased abundance of Nitrates] which results in increased expression of HINT3 mRNA (PMID 35964746)
- [Particulate Matter results in increased abundance of Nitrates] which results in increased expression of HK1 mRNA (PMID 35964746)
- [Particulate Matter results in increased abundance of Nitrates] which results in increased expression of HMCES mRNA (PMID 35964746)
- [Particulate Matter results in increased abundance of Nitrates] which results in increased expression of HMG20A mRNA (PMID 35964746)
- [Particulate Matter results in increased abundance of Nitrates] which results in increased expression of HMGA1 mRNA (PMID 35964746)
- [Particulate Matter results in increased abundance of Nitrates] which results in increased expression of HMGCS1 mRNA (PMID 35964746)
- [Particulate Matter results in increased abundance of Nitrates] which results in increased expression of HMGN1 mRNA (PMID 35964746)
- [Particulate Matter results in increased abundance of Nitrates] which results in increased expression of HMGN2-PS mRNA (PMID 35964746)
- [Particulate Matter results in increased abundance of Nitrates] which results in increased expression of HMOX2 mRNA (PMID 35964746)
- [Particulate Matter results in increased abundance of Nitrates] which results in increased expression of HNRNPA0 mRNA (PMID 35964746)
- [Particulate Matter results in increased abundance of Nitrates] which results in increased expression of HNRNPA1 mRNA (PMID 35964746)
- [Particulate Matter results in increased abundance of Nitrates] which results in increased expression of HNRNPA2B1 mRNA (PMID 35964746)
- [Particulate Matter results in increased abundance of Nitrates] which results in increased expression of HNRNPA3 mRNA (PMID 35964746)
- [Particulate Matter results in increased abundance of Nitrates] which results in increased expression of HNRNPAB mRNA (PMID 35964746)
- [Particulate Matter results in increased abundance of Nitrates] which results in increased expression of HNRNPC mRNA (PMID 35964746)
- [Particulate Matter results in increased abundance of Nitrates] which results in increased expression of HNRNPD mRNA (PMID 35964746)
- [Particulate Matter results in increased abundance of Nitrates] which results in increased expression of HNRNPF mRNA (PMID 35964746)
- [Particulate Matter results in increased abundance of Nitrates] which results in increased expression of HNRNPH1 mRNA (PMID 35964746)
- [Particulate Matter results in increased abundance of Nitrates] which results in increased expression of HNRNPH2 mRNA (PMID 35964746)
- [Particulate Matter results in increased abundance of Nitrates] which results in increased expression of HNRNPM mRNA (PMID 35964746)
- [Particulate Matter results in increased abundance of Nitrates] which results in increased expression of HNRNPUL2 mRNA (PMID 35964746)
- [Particulate Matter results in increased abundance of Nitrates] which results in increased expression of HPSE mRNA (PMID 35964746)
- [Particulate Matter results in increased abundance of Nitrates] which results in increased expression of HSBP1 mRNA (PMID 35964746)
- [Particulate Matter results in increased abundance of Nitrates] which results in increased expression of HSD17B14 mRNA (PMID 35964746)
- [Particulate Matter results in increased abundance of Nitrates] which results in increased expression of HSDL1 mRNA (PMID 35964746)
- [Particulate Matter results in increased abundance of Nitrates] which results in increased expression of HSDL2 mRNA (PMID 35964746)
- [Particulate Matter results in increased abundance of Nitrates] which results in increased expression of HSF1 mRNA (PMID 35964746)
- [Particulate Matter results in increased abundance of Nitrates] which results in increased expression of HSH2D mRNA (PMID 35964746)
- [Particulate Matter results in increased abundance of Nitrates] which results in increased expression of HSP90AA1 mRNA (PMID 35964746)
- [Particulate Matter results in increased abundance of Nitrates] which results in increased expression of HSP90AB1 mRNA (PMID 35964746)
- [Particulate Matter results in increased abundance of Nitrates] which results in increased expression of HSPA1B mRNA (PMID 35964746)
- [Particulate Matter results in increased abundance of Nitrates] which results in increased expression of HSPA4 mRNA (PMID 35964746)
- [Particulate Matter results in increased abundance of Nitrates] which results in increased expression of HSPA5 mRNA (PMID 35964746)
- [Particulate Matter results in increased abundance of Nitrates] which results in increased expression of HSPA8 mRNA (PMID 35964746)
- [Particulate Matter results in increased abundance of Nitrates] which results in increased expression of HSPA9 mRNA (PMID 35964746)
- [Particulate Matter results in increased abundance of Nitrates] which results in increased expression of HSPBP1 mRNA (PMID 35964746)
- [Particulate Matter results in increased abundance of Nitrates] which results in increased expression of HSPD1 mRNA (PMID 35964746)
- [Particulate Matter results in increased abundance of Nitrates] which results in increased expression of HSPE1 mRNA (PMID 35964746)
- [Particulate Matter results in increased abundance of Nitrates] which results in increased expression of HTATSF1 mRNA (PMID 35964746)
- [Particulate Matter results in increased abundance of Nitrates] which results in increased expression of HVCN1 mRNA (PMID 35964746)
- [Particulate Matter results in increased abundance of Nitrates] which results in increased expression of HYOU1 mRNA (PMID 35964746)
- [Particulate Matter results in increased abundance of Nitrates] which results in increased expression of IAH1 mRNA (PMID 35964746)
- [Particulate Matter results in increased abundance of Nitrates] which results in increased expression of IARS1 mRNA (PMID 35964746)
- [Particulate Matter results in increased abundance of Nitrates] which results in increased expression of ICAM2 mRNA (PMID 35964746)
- [Particulate Matter results in increased abundance of Nitrates] which results in increased expression of ICE1 mRNA (PMID 35964746)
- [Particulate Matter results in increased abundance of Nitrates] which results in increased expression of ICOSL mRNA (PMID 35964746)
- [Particulate Matter results in increased abundance of Nitrates] which results in increased expression of ID3 mRNA (PMID 35964746)
- [Particulate Matter results in increased abundance of Nitrates] which results in increased expression of IDH3A mRNA (PMID 35964746)
- [Particulate Matter results in increased abundance of Nitrates] which results in increased expression of IDH3B mRNA (PMID 35964746)
- [Particulate Matter results in increased abundance of Nitrates] which results in increased expression of IDNK mRNA (PMID 35964746)
- [Particulate Matter results in increased abundance of Nitrates] which results in increased expression of IER3IP1 mRNA (PMID 35964746)
- [Particulate Matter results in increased abundance of Nitrates] which results in increased expression of IER5 mRNA (PMID 35964746)
- [Particulate Matter results in increased abundance of Nitrates] which results in increased expression of IFI209 mRNA (PMID 35964746)
- [Particulate Matter results in increased abundance of Nitrates] which results in increased expression of IFI30 mRNA (PMID 35964746)
- [Particulate Matter results in increased abundance of Nitrates] which results in increased expression of IFIT2 mRNA (PMID 35964746)
- [Particulate Matter results in increased abundance of Nitrates] which results in increased expression of IFT27 mRNA (PMID 35964746)
- [Particulate Matter results in increased abundance of Nitrates] which results in increased expression of IGHD mRNA (PMID 35964746)
- [Particulate Matter results in increased abundance of Nitrates] which results in increased expression of IGHJ4 mRNA (PMID 35964746)
- [Particulate Matter results in increased abundance of Nitrates] which results in increased expression of IGHM mRNA (PMID 35964746)
- [Particulate Matter results in increased abundance of Nitrates] which results in increased expression of IGHV10-1 mRNA (PMID 35964746)
- [Particulate Matter results in increased abundance of Nitrates] which results in increased expression of IGHV13-2 mRNA (PMID 35964746)
- [Particulate Matter results in increased abundance of Nitrates] which results in increased expression of IGHV14-2 mRNA (PMID 35964746)
- [Particulate Matter results in increased abundance of Nitrates] which results in increased expression of IGHV14-3 mRNA (PMID 35964746)
- [Particulate Matter results in increased abundance of Nitrates] which results in increased expression of IGHV14-4 mRNA (PMID 35964746)
- [Particulate Matter results in increased abundance of Nitrates] which results in increased expression of IGHV1-53 mRNA (PMID 35964746)
- [Particulate Matter results in increased abundance of Nitrates] which results in increased expression of IGHV1-55 mRNA (PMID 35964746)
- [Particulate Matter results in increased abundance of Nitrates] which results in increased expression of IGHV1-58 mRNA (PMID 35964746)
- [Particulate Matter results in increased abundance of Nitrates] which results in increased expression of IGHV1-64 mRNA (PMID 35964746)
- [Particulate Matter results in increased abundance of Nitrates] which results in increased expression of IGHV1-69 mRNA (PMID 35964746)
- [Particulate Matter results in increased abundance of Nitrates] which results in increased expression of IGHV1-74 mRNA (PMID 35964746)
- [Particulate Matter results in increased abundance of Nitrates] which results in increased expression of IGHV1-78 mRNA (PMID 35964746)
- [Particulate Matter results in increased abundance of Nitrates] which results in increased expression of IGHV1-82 mRNA (PMID 35964746)
- [Particulate Matter results in increased abundance of Nitrates] which results in increased expression of IGHV2-2 mRNA (PMID 35964746)
- [Particulate Matter results in increased abundance of Nitrates] which results in increased expression of IGHV9-1 mRNA (PMID 35964746)
- [Particulate Matter results in increased abundance of Nitrates] which results in increased expression of IGHV9-3 mRNA (PMID 35964746)
- [Particulate Matter results in increased abundance of Nitrates] which results in increased expression of IGKC mRNA (PMID 35964746)
- [Particulate Matter results in increased abundance of Nitrates] which results in increased expression of IGKJ2 mRNA (PMID 35964746)
- [Particulate Matter results in increased abundance of Nitrates] which results in increased expression of IGKJ3 mRNA (PMID 35964746)
- [Particulate Matter results in increased abundance of Nitrates] which results in increased expression of IGKJ4 mRNA (PMID 35964746)
- [Particulate Matter results in increased abundance of Nitrates] which results in increased expression of IGKJ5 mRNA (PMID 35964746)
- [Particulate Matter results in increased abundance of Nitrates] which results in increased expression of IGKV10-94 mRNA (PMID 35964746)
- [Particulate Matter results in increased abundance of Nitrates] which results in increased expression of IGKV10-96 mRNA (PMID 35964746)
- [Particulate Matter results in increased abundance of Nitrates] which results in increased expression of IGKV1-110 mRNA (PMID 35964746)
- [Particulate Matter results in increased abundance of Nitrates] which results in increased expression of IGKV1-117 mRNA (PMID 35964746)
- [Particulate Matter results in increased abundance of Nitrates] which results in increased expression of IGKV1-135 mRNA (PMID 35964746)
- [Particulate Matter results in increased abundance of Nitrates] which results in increased expression of IGKV12-41 mRNA (PMID 35964746)
- [Particulate Matter results in increased abundance of Nitrates] which results in increased expression of IGKV12-44 mRNA (PMID 35964746)
- [Particulate Matter results in increased abundance of Nitrates] which results in increased expression of IGKV12-46 mRNA (PMID 35964746)
- [Particulate Matter results in increased abundance of Nitrates] which results in increased expression of IGKV12-89 mRNA (PMID 35964746)
- [Particulate Matter results in increased abundance of Nitrates] which results in increased expression of IGKV13-84 mRNA (PMID 35964746)
- [Particulate Matter results in increased abundance of Nitrates] which results in increased expression of IGKV14-100 mRNA (PMID 35964746)
- [Particulate Matter results in increased abundance of Nitrates] which results in increased expression of IGKV14-111 mRNA (PMID 35964746)
- [Particulate Matter results in increased abundance of Nitrates] which results in increased expression of IGKV14-126 mRNA (PMID 35964746)
- [Particulate Matter results in increased abundance of Nitrates] which results in increased expression of IGKV14-130 mRNA (PMID 35964746)
- [Particulate Matter results in increased abundance of Nitrates] which results in increased expression of IGKV15-103 mRNA (PMID 35964746)
- [Particulate Matter results in increased abundance of Nitrates] which results in increased expression of IGKV16-104 mRNA (PMID 35964746)
- [Particulate Matter results in increased abundance of Nitrates] which results in increased expression of IGKV17-121 mRNA (PMID 35964746)
- [Particulate Matter results in increased abundance of Nitrates] which results in increased expression of IGKV17-127 mRNA (PMID 35964746)
- [Particulate Matter results in increased abundance of Nitrates] which results in increased expression of IGKV2-109 mRNA (PMID 35964746)
- [Particulate Matter results in increased abundance of Nitrates] which results in increased expression of IGKV2-112 mRNA (PMID 35964746)
- [Particulate Matter results in increased abundance of Nitrates] which results in increased expression of IGKV3-1 mRNA (PMID 35964746)
- [Particulate Matter results in increased abundance of Nitrates] which results in increased expression of IGKV3-10 mRNA (PMID 35964746)
- [Particulate Matter results in increased abundance of Nitrates] which results in increased expression of IGKV3-12 mRNA (PMID 35964746)
- [Particulate Matter results in increased abundance of Nitrates] which results in increased expression of IGKV3-2 mRNA (PMID 35964746)
- [Particulate Matter results in increased abundance of Nitrates] which results in increased expression of IGKV3-4 mRNA (PMID 35964746)
- [Particulate Matter results in increased abundance of Nitrates] which results in increased expression of IGKV3-5 mRNA (PMID 35964746)
- [Particulate Matter results in increased abundance of Nitrates] which results in increased expression of IGKV3-7 mRNA (PMID 35964746)
- [Particulate Matter results in increased abundance of Nitrates] which results in increased expression of IGKV4-50 mRNA (PMID 35964746)
- [Particulate Matter results in increased abundance of Nitrates] which results in increased expression of IGKV4-53 mRNA (PMID 35964746)
- [Particulate Matter results in increased abundance of Nitrates] which results in increased expression of IGKV4-55 mRNA (PMID 35964746)
- [Particulate Matter results in increased abundance of Nitrates] which results in increased expression of IGKV4-57 mRNA (PMID 35964746)
- [Particulate Matter results in increased abundance of Nitrates] which results in increased expression of IGKV4-57-1 mRNA (PMID 35964746)
- [Particulate Matter results in increased abundance of Nitrates] which results in increased expression of IGKV4-59 mRNA (PMID 35964746)
- [Particulate Matter results in increased abundance of Nitrates] which results in increased expression of IGKV4-61 mRNA (PMID 35964746)
- [Particulate Matter results in increased abundance of Nitrates] which results in increased expression of IGKV4-63 mRNA (PMID 35964746)
- [Particulate Matter results in increased abundance of Nitrates] which results in increased expression of IGKV4-68 mRNA (PMID 35964746)
- [Particulate Matter results in increased abundance of Nitrates] which results in increased expression of IGKV4-72 mRNA (PMID 35964746)
- [Particulate Matter results in increased abundance of Nitrates] which results in increased expression of IGKV4-73 mRNA (PMID 35964746)
- [Particulate Matter results in increased abundance of Nitrates] which results in increased expression of IGKV4-80 mRNA (PMID 35964746)
- [Particulate Matter results in increased abundance of Nitrates] which results in increased expression of IGKV4-90 mRNA (PMID 35964746)
- [Particulate Matter results in increased abundance of Nitrates] which results in increased expression of IGKV4-92 mRNA (PMID 35964746)
- [Particulate Matter results in increased abundance of Nitrates] which results in increased expression of IGKV5-39 mRNA (PMID 35964746)
- [Particulate Matter results in increased abundance of Nitrates] which results in increased expression of IGKV5-43 mRNA (PMID 35964746)
- [Particulate Matter results in increased abundance of Nitrates] which results in increased expression of IGKV5-45 mRNA (PMID 35964746)
- [Particulate Matter results in increased abundance of Nitrates] which results in increased expression of IGKV5-48 mRNA (PMID 35964746)
- [Particulate Matter results in increased abundance of Nitrates] which results in increased expression of IGKV6-13 mRNA (PMID 35964746)
